L-carnitine/gamma-butyrobetaine antiporter (caiT, b0040, UniProt P31553)

Organism: Escherichia coli K-12 MG1655
Location: Cell inner membrane; Multi-pass membrane protein
General function: Involved in transporter activity
Specific function: Catalyzes the exchange of L-carnitine for gamma- butyrobetaine and related betaines

Metabolites:
Carnitine; gamma-Butyrobetaine

Gene Ontology:
Component: cell part; membrane
Function: transporter activity
Process: establishment of localization; transport

References:
PMID 9278503, PMID 15919996, PMID 7815937, PMID 16738553, PMID 12163501, PMID 12664169, PMID 1630901